Receptor: Sema4g
Organism: Mus musculus
Protein name: Semaphorin-4G

Ligands in cell-cell communication lists:
1. Plxnb2 (Plexin-B2): listed by Baccin 2020, OmniPath ligrecextra; most lists have ligand and receptor the other way round; membrane ligand; curators' verdict: not expressed